MNXR176359: 4-beta-D-glucan cellobiohydrolase

Reaction: D-cellotetraose (MNXM1371942) + H2O (WATER) = beta-cellobiose (MNXM726890)
Not balanced or not checked.
Compounds:
- D-cellotetraose (MNXM1371942; chebi:62974), C24H42O21, charge 0, SMILES OC[C@H]1O[C@@H](O[C@H]2[C@H](O)[C@@H](O)[C@H](O[C@H]3[C@H](O)[C@@H](O)[C@H](O[C@H]4[C@H](O)[C@@H](O)C(O)O[C@@H]4CO)O[C@@H]3CO)O[C@@H]2CO)[C@H](O)[C@@H](O)[C@@H]1O
- H2O (WATER; mnx:WATER), H2O, charge 0, SMILES [H]O[H]
- beta-cellobiose (MNXM726890; chebi:36217), C12H22O11, charge 0, SMILES OC[C@H]1O[C@@H](O[C@H]2[C@H](O)[C@@H](O)[C@H](O)O[C@@H]2CO)[C@H](O)[C@@H](O)[C@@H]1O
EC numbers: 3.2.1.-

The same reaction in each source database:
- ModelSEED rxn22747 (4-beta-D-glucan cellobiohydrolase; RXN-12289.c; cellulose 1,4-beta-cellobiosidase (reducing end)): H2O + Cellotetraose = beta-Cellobiose
